MNXR158740: Acyl Coenzyme A:Cholesterol O-Acyltransferase

Reaction: Cholesterol-Ester-5,8,11-Eico + CoA = 5Z,8Z,11Z-Eicosatrienoyl Coenzyme A + cholesterol
Not balanced or not checked.
Compounds:
- Cholesterol-Ester-5,8,11-Eico (MNXM1092245; biggM:M01469)
- CoA (MNXM727276; chebi:57287), C21H32N7O16P3S, charge -4, SMILES CC(C)(COP(=O)([O-])OP(=O)([O-])OC[C@H]1O[C@@H](N2C=NC3=C2N=CN=C3N)[C@H](O)[C@@H]1OP(=O)([O-])[O-])[C@@H](O)C(=O)NCCC(=O)NCCS
- 5Z,8Z,11Z-Eicosatrienoyl Coenzyme A (MNXM1371777; biggM:M00101), C41H68N7O17P3S, charge 0, SMILES CCCCCCCC/C=C\C/C=C\C/C=C\CCCC(=O)SCCNC(=O)CCNC(=O)[C@H](O)C(C)(C)COP(=O)(O)OP(=O)(O)OC[C@H]1O[C@@H](N2C=NC3=C2N=CN=C3N)C(O)C1OP(=O)(O)O
- cholesterol (MNXM726122; chebi:16113), C27H46O, charge 0, SMILES CC(C)CCC[C@@H](C)[C@H]1CC[C@H]2[C@@H]3CC=C4C[C@@H](O)CC[C@]4(C)[C@H]3CC[C@]12C

The same reaction in each source database:
- BiGG HMR_3651 (Acyl Coenzyme A:Cholesterol O-Acyltransferase): Coenzyme A + Cholesterol-Ester-5,8,11-Eico = Chsterol c + 5Z,8Z,11Z-Eicosatrienoyl Coenzyme A
